Candidate Homo sapiens genes, from OCR of the figure and alias matching: EGFR, MTOR, PTEN, PDK1

Caption: RTKs (EGFR) signal transduction and are a target site for small molecule and monoclonal antibody in glioma treatment. Small-molecule tyrosine kinase inhibitors block the downstream signaling by competing for ATP at the catalytic site of the kinase domain whilst the monoclonal antibodies (mAbs), which have an outstanding degree of specificity, block downstream signaling by binding to the leucine-rich and cysteine-rich ectodomains. Compounds that inhibit mammalian target of rapamycin (mTOR), a downstream signal in the EGFR pathway, facilitate the autophagic clearance of cancerous cells.
Paper: Nanodelivery Systems Targeting Epidermal Growth Factor Receptors for Glioma Management. Sathishbabu Paranthaman, et al. Pharmaceutics. 2020 Dec;12(12):1198. PMC7763629, F2
Pathway figure: RTKs (EGFR) signal transduction and are a target site for small molecule and monoclonal antibody in glioma treatment
